Curated chemical-gene interactions, Comparative Toxicogenomics Database
Organism: Mus musculus

Effects on cell and tissue processes:
- GW 506033X inhibits the reaction [the compound results in increased cell death], in Hippocampus, Neurons, Cell Line (PMID 19046382)
- the compound results in increased cell death, in Hippocampus, Cell Line, Tumor (PMID 24478344)
- the compound results in increased cell death, in Hippocampus, Neurons, Cell Line (PMID 19046382)
- HSF1 protein inhibits the reaction [the compound results in increased cell death], in Hippocampus, Cell Line, Tumor (PMID 24478344)

Compound: homocysteic acid (MeSH C007956)
